Reaction: NADP+ + 3beta-Hydroxyandrost-5-en-17-one <-> H+ + NADPH + Androst-4-ene-3,17-dione (SABIO-RK)
MetaNetX Reaction: MNXR151506

Mus musculus: With NAD(+) or NADP(+) as acceptor (EC 1.1.1), Akr1c21 (Q91WR5). Source: Mouse liver dihydrodiol dehydrogenases. Identity of the predominant and a minor form with 17 beta-hydroxysteroid dehydrogenase and aldehyde reductase (PMID 3276326).
  Androst-4-ene-3,17-dione + NADPH + H+ => NADP+ + 3beta-Hydroxyandrost-5-en-17-one; tissue liver; pH 6, 25 °C; concentration(NADPH) 8e-05 M, Km(Androst-4-ene-3,17-dione) 4e-06 M, Vmax 7.333e-06 mol s^-1 g^-1